MNXR97764: COA/Dephospho-CoA antiport: mitochondria and cytosol

Reaction: 3'-dephospho-CoA (MNXM1104543) [side 1] = 3'-dephospho-CoA (MNXM1104543) [side 2]
Mass and charge balanced. Transport between compartments.
Compounds:
- 3'-dephospho-CoA (MNXM1104543; chebi:57328), C21H33N7O13P2S, charge -2, SMILES CC(C)(COP(=O)([O-])OP(=O)([O-])OC[C@H]1O[C@@H](N2C=NC3=C2N=CN=C3N)[C@H](O)[C@@H]1O)[C@@H](O)C(=O)NCCC(=O)NCCS

The same reaction in each source database:
- BiGG DPCOAt_m (COA/Dephospho-CoA antiport: mitochondria and cytosol): Dephospho-CoA [cytosol] = Dephospho-CoA [mitochondrion]
- BiGG DPCOAtc (Dephospho-CoAtransport,apicoplast): Dephospho-CoA [cytosol] = Dephospho-CoA [chloroplast]
- BiGG DPCOAtl (Dephospho-CoA transport from lysosome via diffusion): Dephospho-CoA [cytosol] = Dephospho-CoA [lysosome]
- BiGG EX_dpcoa_e (Exchange reaction for dpcoa): Dephospho-CoA [model boundary] = Dephospho-CoA [extracellular]
- VMH DPCOAtex: Dephospho-CoA [extracellular] => Dephospho-CoA [periplasm]
- VMH DPCOAtl: Dephospho-CoA [lysosome] => Dephospho-CoA [cytosol]
